esculetin modification

Organisms with evidence: Solanum lycopersicum, Populus trichocarpa, Cichorium intybus, Fragaria, Nicotiana tabacum, Populus deltoides
Source: PlantCyc 17.0

Reaction steps:
1. S-adenosyl-L-methionine + esculetin => isoscopoletin + S-adenosyl-L-homocysteine + H+ (EC 2.1.1; RXN-13474)
   enzyme: o-dihydric phenol O-methyltransferase (para-methylation) [Nicotiana tabacum], gene not recorded; activated by 2-sulfanylethan-1-ol; inhibited by p-chloromercuribenzoate, Mn2+, S-adenosyl-L-homocysteine (competitive), iodoacetate, Zn2+. Note: The S-AdoMet: o-dihydric phenol O-methyltransferase has been partially purified from cell suspension cultures of tobacco. The O-methyltransferase exhibited activity towards cinnamic acids, coumarins and flavonoids and exists in two forms, one form favoring the methylation of the meta-position and the other form the para-position of those compounds. As a result, the o-dihydric phenol O-methyltransferase (para-methylation) forms isoscopoletin from esculetin. The O-methyltransferase requires no metal ions for activity and did not further methylate scopoletin or any other mono-methylated compounds possibly due to steric interference. Vmax for esculetin was 14.4 pkat.
   enzyme: esculetin-O-methyltransferase (multi-functional) [Populus deltoides], encoded by POMT-9; evidence: PMID 16717435. Note: The O-methyltransferase cloned from Populus deltoides (TIGR accession no. TC22004), expressed as GST-fusion protein in E. coli and purified to homogeneity methylated various phenylpropanoids such as quercetin, caffeic acid, esculetin and daphnetin. This O-methyltransferase was able to produce three different methylated products when esculetin was used as a substrate, i.e. scopoletin, isoscopoletin and the double-methylated scoparone. The metabolic accumulation and degradation pattern over time of scopoletin, isoscopoletin and scoparone indicated that scoparone was produced via isoscopoletin and did not use scopoletin as an intermediate.
2. S-adenosyl-L-methionine + isoscopoletin => scoparone + S-adenosyl-L-homocysteine + H+ (EC 2.1.1; RXN-13475)
   enzyme: esculetin-O-methyltransferase (multi-functional) [Populus deltoides], encoded by POMT-9; evidence: PMID 16717435. Note: The O-methyltransferase cloned from Populus deltoides (TIGR accession no. TC22004), expressed as GST-fusion protein in E. coli and purified to homogeneity methylated various phenylpropanoids such as quercetin, caffeic acid, esculetin and daphnetin. This O-methyltransferase was able to produce three different methylated products when esculetin was used as a substrate, i.e. scopoletin, isoscopoletin and the double-methylated scoparone. The metabolic accumulation and degradation pattern over time of scopoletin, isoscopoletin and scoparone indicated that scoparone was produced via isoscopoletin and did not use scopoletin as an intermediate.
3. esculetin + UDP-α-D-glucose => esculin + UDP + H+ (EC 2.4.1; RXN-14182)
   enzyme: esculetin glucosyltransferase [Nicotiana tabacum], encoded by TOGT1; evidence: PMID 9824316. Note: Togt1 (tobacco glucosyltransferase 1) is a member of group D of the glycosyltransferase. Members of this group have been shown to act on a wide variety of substrates. Based on in vitro assays, the Togt1 protein can act upon a number of phenylpropanoids and it has a low level of activity against some benzoic compounds, such as salicylate. One of the highest levels of Togt1 activity is observed with scopoletin, a compound with antimicrobial properties. Scopoletin levels increase in tomato during a hypersensitive response (HR) reaction to TMV (tobacco mosaic virus), however, in planta its glycoside, scopolin accumulates. Given the potential role of this enzyme in defense and the hypersensitive response, it is not surprising the Togt1 is induced by a fungal elicitor, the defense hormone salicylic acid, and during TMV-stimulated HR. Moreover, over-expression of Togt1 in tobacco leads to increased scopolin-glucosyltransferase activity and an accelerated cell death in a hypersensitive response to TMV. For the compounds tested using a GST:TOGT1 fusion expressed in E.coli, the relative activities of TOGT1 using various substrates are roughly: scopoletin (100%), esculetin (110%), umbelliferone (40%), benzoate, salicylate, and 3-hydroxybenzoate (less than 10% each), 4-hydroxybenzoate (58%), trans-cinnamate (45%), 4-coumarate (60%), trans-caffeate (60%), ferulate (20%), 2-coumarate (58%), coniferyl alcohol (25%), and trans-5-O-caffeoyl-D-quinate (barely detectable).
   enzyme: enzyme [Lotus japonicus], encoded by LjContig00222g0010297, Lj4g0011175, Lj4g0025345, Lj1g0007161, Lj3g0000963, Lj4g0004361, Lj4g0020319, Lj4g0023686, Lj6g0025855, Lj6g0022690, Lj4g0000540, Lj1g0021979
   enzyme: Glyma.02G105300 [Glycine max], encoded by Glyma.02G105300
   enzyme: Glyma.02G104800 [Glycine max], encoded by Glyma.02G104800
   enzyme: Glyma.02G105100 [Glycine max], encoded by Glyma.02G105100
   enzyme: Glyma.17G019400 [Glycine max], encoded by Glyma.17G019400
   enzyme: Glyma.17G019600 [Glycine max], encoded by Glyma.17G019600
   enzyme: Glyma.02G104900 [Glycine max], encoded by Glyma.02G104900
   enzyme: Glyma.17G019500 [Glycine max], encoded by Glyma.17G019500
   enzyme: Glyma.16G033700 [Glycine max], encoded by Glyma.16G033700
   enzyme: Glyma.07G254900 [Glycine max], encoded by Glyma.07G254900
   enzyme: Glyma.02G104700 [Glycine max], encoded by Glyma.02G104700
   enzyme: Glyma.07G254800 [Glycine max], encoded by Glyma.07G254800
4. S-adenosyl-L-methionine + esculetin => scopoletin + S-adenosyl-L-homocysteine + H+ (EC 2.1.1; RXN-13473)
   enzyme: esculetin-O-methyltransferase (multi-functional) [Populus deltoides], encoded by POMT-9; evidence: PMID 16717435. Note: The O-methyltransferase cloned from Populus deltoides (TIGR accession no. TC22004), expressed as GST-fusion protein in E. coli and purified to homogeneity methylated various phenylpropanoids such as quercetin, caffeic acid, esculetin and daphnetin. This O-methyltransferase was able to produce three different methylated products when esculetin was used as a substrate, i.e. scopoletin, isoscopoletin and the double-methylated scoparone. The metabolic accumulation and degradation pattern over time of scopoletin, isoscopoletin and scoparone indicated that scoparone was produced via isoscopoletin and did not use scopoletin as an intermediate.
   enzyme: o-dihydric phenol O-methyltransferase (meta-methylation) [Nicotiana tabacum], gene not recorded; activated by 2-sulfanylethan-1-ol, scopoletin; inhibited by Mn2+, iodoacetate, Zn2+, p-chloromercuribenzoate, S-adenosyl-L-homocysteine (competitive). Note: The S-AdoMet: o-dihydric phenol O-methyltransferase has been partially purified from cell suspension cultures of tobacco. The O-methyltransferase exhibited activity towards cinnamic acids, coumarins and flavonoids and exists in two forms, one form favoring the methylation of the meta-position and the other form the para-position of those compounds. As a result, the o-dihydric phenol O-methyltransferase (meta-methylation) converts esculetin to scopoletin whereas the o-dihydric phenol O-methyltransferase (para-methylation) forms isoscopoletin from esculetin. The O-methyltransferase requires no metal ions for activity and did not further methylate scopoletin or any other mono-methylated compounds possibly due to steric interference. Vmax for esculetin was 18.7 pkat and scopoletin inhibited the methylation of esculetin by 65% (feedback inhibition).
5. esculetin + UDP-α-D-glucose => 3-O-β-D-glucosyl-esculetin + UDP + H+ (EC 2.4.1; RXN-13472)
   enzyme: enzyme [Lotus japonicus], encoded by LjContig00081g0009728, Lj6g0021042, LjContig00081g0028042
   enzyme: Glyma.09G082900 [Glycine max], encoded by Glyma.09G082900
   enzyme: Glyma.02G309800 [Glycine max], encoded by Glyma.02G309800
   enzyme: flavonol 3-O-glucosyltransferase [Fragaria], encoded by FaGT6; evidence: PMID 18487633. Note: A flavonol-O-glucosyltransferase (FaGT6) was cloned from Fragaria x ananassa, heterologously expressed as GST-fusion proteins in E. coli and purified to homogeneity. The resulting glucosyltransferase was characterized as multi-substrate glucosyltransferase being able to convert a broad substrate spectrum such as flavonoids and hydroxycoumarins (esculetin, daphnetin, scopoletin) to their corresponding 3-O-glucosides.
6. esculetin + UDP-α-D-glucose => 4-O-β-D-glucosyl-esculetin + UDP + H+ (EC 2.4.1.126; RXN-13471)
   enzyme: esculetin 4-O-β-glucosyltransferase [Solanum lycopersicum], gene not recorded (protein hydroxycinnamate-4-O-β-glucosyltransferase). Note: A glucosyltransferase specifically glucosylating the 4-O- ring position of cinnamic acids but also showing a multi-substrate characteristics by catalyzing the 4-O-glucosylation of kaempferol, quercetin, esculetin, daphnetin and scopoletin was partially purified from Solanum lycopersicum. The enzyme exhibited a dual activity, glucosylation and glucose ester formation, which operated with optimal efficiency at different pH (6.8 vs 7.5).
7. esculetin + D-glucopyranose <=> esculin + H2O (EC 2.4.1; RXN-13470)
   enzyme: cichorrin transglucosylase (6-O-glucosyltransferase activity) [Cichorium intybus], gene not recorded; activated by D-glucono-1,5-lactone; inhibited by Hg2+. Note: The cichorrin transglucosylase was partially purified from flowers of Cichorium intybus and shown to possess dual enzyme activities, i.e. β-glucosidase activity and transglucosylase activity (this enzyme). Both enzymatic activities are very substrate specific; the hydrolytic reaction can only utilize coumarin glucosides that are further metabolized in the following transglucosylation reaction which when cichorrin is used as substrate produces the formation of esculin. There are in fact two enzymes found in the inflorescence of Cichorium intybus which exhibit the dual hydrolase (HD/transglucosylase (TG) activity but whether those enzymes represent isozymes with shifting HD/TG preferences or are one enzyme that is transformed to an enzyme with different HD/TG activities remains to be shown. The pH optimum for the 6-O-glucosyltransferase was 6.3 but shifted to pH 4.4 for optimal β-glucosidase activity.

Genes (31): POMT-9, TOGT1, LjContig00222g0010297, Glyma.02G105300, Lj4g0011175, Lj4g0025345, Lj1g0007161, Lj3g0000963, Glyma.02G104800, Glyma.02G105100, Lj4g0004361, Lj4g0020319, Glyma.17G019400, Glyma.17G019600, Glyma.02G104900, Lj4g0023686, Lj6g0025855, Glyma.17G019500, Glyma.16G033700, Lj6g0022690, Glyma.07G254900, Glyma.02G104700, Lj4g0000540, Glyma.07G254800, Lj1g0021979, LjContig00081g0009728, Glyma.09G082900, Lj6g0021042, Glyma.02G309800, LjContig00081g0028042, FaGT6

Identifier: PWY-7058
Pathway class: Coumarins Biosynthesis
Linked pathways: esculetin -> cichoriin interconversion
Expected taxonomic range: Spermatophyta
References: PMID 19035613, 20943239, 16717435, 18487633

Summary:
Esculetin belongs to the compound class of dihydroxycoumarins that have their biogenetic root in the phenylpropanoid biosynthesis and originate more directly from the 7-hydroxycoumarin umbelliferone [PMID 19035613]. The biosyntheses of coumarins including dihydroxycoumarins have not been investigated exhaustively even though coumarins have been reported to influence a variety of biological functions in plants such as defense actions against phytopathogens, abiotic stress response and control of oxidative strain. Esculetin in particular has been reported to affect physiological processes, for example root and stalk development, germination and interfering with growth regulators, i.e. indole-3-acetate, cytokinin and gibberellins. In addition, scopoletin and its glucoside scopolin are known to directly inhibit a variety of enzymes involved in primary as well as secondary metabolic pathways. There are also indications that esculetin and its glucoside esculin as well as scopoletin/scopolin are involved in post-harvest physiological deterioration (PPD) in cassava roots [PMID 20943239] It has been previously reported that esculetin acts as an intermediate between umbelliferone and scopoletin. Tsang & Ibrahim could isolate a multi-substrate O-methyltransferase from tobacco that acted on a number of phenylpropanoids and derivatives and specifically converted esculetin to scopoletin. More recently Kim et al. [PMID 16717435] characterized a O-methyltransferase that was not only able to carry out the O-methylation of esculetin to scopoletin but yielded in addition isoscopoletin and the double-methylated scoparone. However, besides the bioformation of scopoletin shown in this pathway and its formation via feruloyl-CoA (see scopoletin biosynthesis) other pathways for the biogenesis of scopoletin may exist that remain to be investigated [PMID 19035613]. The 3-O [PMID 18487633] and 4-O-glucosylation steps depicted in the pathway are carried out by multi-substrate glucosyltransferases which also act on esculetin. However, the exact structures of the resulting products have not been determined and the compounds shown here represent only the expected structures according to the position specificity described for the corresponding glucosyltransferases. The transglucosylase (6-O-glucosyltransferase activity) converting esculetin to esculin (7-hydroxy-6-cumarinyl-glucosid) is like the daphnin transglucosylase (8-O-glucosyltransferase activity) in the daphnetin modification pathway a low-energy enzyme that does not require high energy (UDP-glucose) donors. However, it differs from that enzyme in representing activities of two enzymes. Whether those activities refer to one bifunctional enzyme with shifting hydrolase (HD) /transglucosylase (TG) activity or two separate enzymes remains to be clarified.
